Relations of Homo sapiens TTPAL in Comparative Toxicogenomics Database, through Pathway Commons
Pathway Commons computed the links between genes from records about chemicals. Many just mean that two genes share a chemical or a treatment in the cited papers.

TTPAL has its expression controlled by INS [PMID 28628672]; PPARA [PMID 19710929]; TGFB1 [PMID 30165855].
TTPAL is affected by (+)-catechin [PMID 24763279]; 17beta-estradiol [PMID 30165855]; 3-isobutyl-1-methyl-7H-xanthine [PMID 28628672]; 4,4'-sulfonyldiphenol [PMID 28628672]; Arsenic [PMID 25304211]; Lactic Acid [PMID 30851411]; Resveratrol [PMID 23557933]; atrazine [PMID 22378314]; benzo[a]pyrene [PMID 27901495]; benzo[a]pyrene diol epoxide I [PMID 19150397]; bortezomib [PMID 20977926]; crotonaldehyde [PMID 20471460]; cyclosporin A [PMID 25562108, 27989131]; dexamethasone [PMID 28628672]; diazinon [PMID 22964155]; dicrotophos [PMID 28302478]; gallic acid [PMID 34408198]; indometacin [PMID 28628672]; iron dichloride [PMID 35984750]; leflunomide [PMID 28988120]; paracetamol [PMID 22230336, 33387578]; pirinixic acid [PMID 19710929]; silicon dioxide [PMID 25351596]; urethane [PMID 28818685]; valproic acid [PMID 23179753].